MicroRNA-Based Risk Score for Predicting Tumor Progression Following Radioactive Iodine Ablation in Well-Differentiated Thyroid Cancer Patients: A Propensity-Score Matched Analysis
MicroRNA-Based Risk Score for Predicting Tumor Progression Following Radioactive Iodine Ablation in Well-Differentiated Thyroid Cancer Patients: A Propensity-Score Matched Analysis. Eman A. Toraih, et al. Cancers (Basel). 2021 Sep;13(18):4649. PMC8468667, F7

Causal network analysis for the predicted effect of microRNAs deregulation on thyroid cancer disease. Overexpressed miR-221 and miR-222 (red node) and downregulation of miR-204 (green node) are predicted to activate (orange) and inhibit (blue) genes, which lead to activation of thyroid cancer KEGG pathway. Data source: Knowledge base Ingenuity Pathway Analysis (IPA, Qiagen Inc., https://www.qiagenbioinformatics.com/products/ingenuity-pathway-analysis) (accessed on 21 May 2021).

Automatic matches of the figure's words to Homo sapiens gene names (unchecked): E2F3, PTEN, AGO2, DICER1, TP53, MYC, AKT1, PIK3R1, BCL2, SIRT1, TNF, BCL2L1
